Complex: AATF-NGDN-NOL10 complex
Species: Homo sapiens
Database: CORUM
Synonyms: ANN complex
Functions: regulation of ribosome biogenesis
Cell line: HeLa cells
Purification: coimmunoprecipitation; pull down
Reference: PMID 27599843

Subunits (3):
- AATF (apoptosis antagonizing transcription factor): Protein AATF
- NGDN (neuroguidin): Neuroguidin
- NOL10 (nucleolar protein 10): Nucleolar protein 10
